Curated chemical-gene interactions, Comparative Toxicogenomics Database
Organism: Rattus norvegicus

The compound results in decreased expression of mRNA:
- Bax, Ephx1, Sod1 (PMID 8806858)
- Foxl2, Kitlg (PMID 28208728)
- Amh (PMID 20816688)
- Csn2 (PMID 21621605)
- Sohlh2 (PMID 29969652)

The compound results in increased expression of mRNA:
- Bax, Sod2 (PMID 8806858)
- Cyp11a1, Star (PMID 28208728)
- Ephx1 (PMID 22061827)
- Gstp1 (PMID 20542051)
- Map3k5 (PMID 23274565)

The compound results in increased expression of protein:
- Ephx1 (PMID 22061827)
- Fshb (PMID 29969652)
- Gstp1 (PMID 20542051)

The compound results in decreased expression of protein:
- Amh (PMID 20816688)
- Sohlh2 (PMID 29969652)

The compound results in increased secretion of protein:
- Fshb (PMID 28208728)

Interactions in context:
- [butylbenzyl phthalate co-treated with the compound] results in decreased expression of AMH mRNA (PMID 29969652)
- butylbenzyl phthalate promotes the reaction [the compound results in decreased expression of AMH protein] (PMID 29969652)
- Dibutyl Phthalate promotes the reaction [the compound results in decreased expression of AMH protein] (PMID 29969652)
- [Diethylhexyl Phthalate co-treated with the compound] results in decreased expression of AMH mRNA (PMID 29969652)
- Diethylhexyl Phthalate promotes the reaction [the compound results in decreased expression of AMH protein] (PMID 29969652)
- [cyclohexene oxide results in decreased activity of EPHX1 protein] which results in increased susceptibility to the compound (PMID 22061827)
- EPHX1 protein results in increased metabolism of the compound (PMID 22061827)
- the compound promotes the reaction [Dibutyl Phthalate results in increased expression of FSHB protein] (PMID 29969652)
- the compound promotes the reaction [Diethylhexyl Phthalate results in increased expression of FSHB protein] (PMID 29969652)
- [the compound co-treated with butylbenzyl phthalate] results in decreased expression of SOHLH2 protein (PMID 29969652)
- [the compound co-treated with Dibutyl Phthalate] results in decreased expression of SOHLH2 mRNA (PMID 29969652)
- [the compound co-treated with Dibutyl Phthalate] results in decreased expression of SOHLH2 protein (PMID 29969652)
- the compound inhibits the reaction [butylbenzyl phthalate results in increased expression of SOHLH2 mRNA] (PMID 29969652)
- [Diethylhexyl Phthalate co-treated with the compound] results in decreased expression of SOHLH2 protein (PMID 29969652)
- Diethylhexyl Phthalate promotes the reaction [the compound results in decreased expression of SOHLH2 mRNA] (PMID 29969652)
- [the compound co-treated with Dibutyl Phthalate] results in increased expression of STAR mRNA (PMID 29969652)

Effects on cell and tissue processes:
- the compound results in increased apoptotic process, in Ovarian Follicle (PMID 26117601)
- the compound results in increased diestrus, in Uterus, Vagina (PMID 28208728)
- [the compound results in increased follicle-stimulating hormone secretion] which results in increased secretion of FSHB protein, in Serum (PMID 28208728)
- the compound affects ovarian follicle development, in Ovarian Follicle (PMID 29969652)
- [the compound co-treated with butylbenzyl phthalate] affects ovarian follicle development, in Ovarian Follicle (PMID 29969652)
- [the compound co-treated with Dibutyl Phthalate] affects ovarian follicle development, in Ovarian Follicle (PMID 29969652)
- [the compound co-treated with Diethylhexyl Phthalate] affects ovarian follicle development, in Ovarian Follicle (PMID 29969652)
- the compound results in decreased ovarian follicle development, in Ovarian Follicle (PMID 28208728)
- the compound affects ovulation cycle process, in Vagina (PMID 29969652)
- [the compound co-treated with butylbenzyl phthalate] affects ovulation cycle process, in Vagina (PMID 29969652)
- [the compound co-treated with Dibutyl Phthalate] affects ovulation cycle process, in Vagina (PMID 29969652)
- [the compound co-treated with Diethylhexyl Phthalate] affects ovulation cycle process, in Vagina (PMID 29969652)
- the compound results in increased positive regulation of apoptotic process, in Ovarian Follicle (PMID 8806858)

Compound: 4-vinyl-1-cyclohexene dioxide (MeSH C012606)
